A KEGG ortholog group

Reactions catalysed
  Creatine + H2O <=> Sarcosine + Urea (R01566)

Pathways
  Glycine, serine and threonine metabolism (map00260)
  Arginine and proline metabolism (map00330)
  Metabolic pathways (map01100)

Functional classification
  Enzymes > 3. Hydrolases > 3.5  Acting on carbon-nitrogen bonds, other than peptide bonds > 3.5.3  In linear amidines > 3.5.3.3  this ortholog

The ortholog described above: creatinase
KEGG ortholog K08688
EC: 3.5.3.3

Cross-references
  GO: 0016980
